Tricarboxylic acid cycle in Staphylococcus aureus (strain Mu50 / ATCC 700699)

Class: Carbohydrate metabolism

Sub-pathway: (S)-malate from fumarate
Step 1 of 1: Fumarate hydratase class II, gene fumC (SAV1851), UniProt P64172, EC 4.2.1.2
  (S)-malate = fumarate + H2O [RHEA:12460]
  Location: Cytoplasm
  Evidence for the pathway: by sequence model

Sub-pathway: oxaloacetate from (S)-malate (quinone route)
Step 1 of 1: Probable malate:quinone oxidoreductase 1, gene mqo1 (SAV2365), UniProt P65421, EC 1.1.5.4
  (S)-malate + a quinone = a quinol + oxaloacetate [RHEA:46012]
  Cofactors: FAD
  Evidence for the pathway: by sequence model
Step 1 of 1: Probable malate:quinone oxidoreductase 2, gene mqo2 (SAV2607), UniProt P65424, EC 1.1.5.4
  (S)-malate + a quinone = a quinol + oxaloacetate [RHEA:46012]
  Cofactors: FAD
  Evidence for the pathway: by sequence model

Sub-pathway: isocitrate from oxaloacetate
Step 2 of 2: Aconitate hydratase A, gene acnA (SAV1350), UniProt P63433, EC 4.2.1.3, 4.2.1.99
  citrate = D-threo-isocitrate [RHEA:10336]
  (2S,3R)-3-hydroxybutane-1,2,3-tricarboxylate = 2-methyl-cis-aconitate + H2O [RHEA:17941]
  Cofactors: [4Fe-4S] cluster
  Function: Involved in the catabolism of short chain fatty acids (SCFA) via the tricarboxylic acid (TCA)(acetyl degradation route) and probably the 2-methylcitrate cycle I (propionate degradation route). Catalyzes the reversible isomerization of citrate to isocitrate via cis-aconitate. Could catalyze the hydration of 2-methyl-cis-aconitate to yield (2R,3S)-2-methylisocitrate. The apo form of AcnA functions as a RNA-binding regulatory protein.
  Evidence for the pathway: by similarity

Sub-pathway: succinate from succinyl-CoA (ligase route)
Step 1 of 1: Succinate--CoA ligase [ADP-forming] subunit beta, gene sucC (SAV1245), UniProt P66871, EC 6.2.1.5
  succinyl-CoA + ADP + phosphate => succinate + ATP + CoA [RHEA:17661]
  succinyl-CoA + GDP + phosphate => GTP + succinate + CoA [RHEA:22120]
  Cofactors: Mg(2+)
  Function: Succinyl-CoA synthetase functions in the citric acid cycle (TCA), coupling the hydrolysis of succinyl-CoA to the synthesis of either ATP or GTP and thus represents the only step of substrate-level phosphorylation in the TCA. The beta subunit provides nucleotide specificity of the enzyme and binds the substrate succinate, while the binding sites for coenzyme A and phosphate are found in the alpha subunit.
  Evidence for the pathway: by sequence model
Step 1 of 1: Succinate--CoA ligase [ADP-forming] subunit alpha, gene sucD (SAV1246), UniProt P66866, EC 6.2.1.5
  succinyl-CoA + ADP + phosphate => succinate + ATP + CoA [RHEA:17661]
  succinyl-CoA + GDP + phosphate => GTP + succinate + CoA [RHEA:22120]
  Function: Succinyl-CoA synthetase functions in the citric acid cycle (TCA), coupling the hydrolysis of succinyl-CoA to the synthesis of either ATP or GTP and thus represents the only step of substrate-level phosphorylation in the TCA. The alpha subunit of the enzyme binds the substrates coenzyme A and phosphate, while succinate binding and nucleotide specificity is provided by the beta subunit.
  Evidence for the pathway: by sequence model
